Pathway: L-threonine biosynthesis
Organism: Caulobacter sp. (strain K31)

Class: Amino-acid biosynthesis

Sub-pathway: L-threonine from L-aspartate
Step 4 of 5: Homoserine kinase, gene thrB (Caul_4394), UniProt B0T024, EC 2.7.1.39
  L-homoserine + ATP = O-phospho-L-homoserine + ADP + H(+) [RHEA:13985]
  Evidence for the pathway: by sequence model
